# sulindac
Type: chemical
Organism: Homo sapiens
Identifier: CHEBI:9352

Targets:
sulindac (chemical) down-regulates the activity of RXRA by chemical inhibition. PMID 20541701